TNR4 (TNF/NGF)
Organism: Homo sapiens
Source: HPMR, subclass

Members (4):
1. CD27, FAS, TNFRSF14, TNFRSF4